yusI to yusG operon
Bacillus subtilis 168, SubtiWiki

Genes in order:
1. yusI (BSU_32810): unknown
2. gcvH (BSU_32800): glycine cleavage system protein H
3. yusG (BSU_32790): unknown
